Curated chemical-gene interactions, Comparative Toxicogenomics Database
Organism: Homo sapiens

Interactions in context:
- AKR1B1 protein results in increased reduction of the compound (PMID 19014918)
- AKR1B10 protein results in increased reduction of the compound (PMID 19014918)

Compound: 4-hydroxyretinal (MeSH C057180)
